Automatic matches of the figure's words to Homo sapiens gene names (unchecked): STAT3, STAT1, HCK

Caption: Signaling pathways of Hsp90 in the inflammatory process. Solid blue arrows indicate signaling pathways that upregulate Hsp90 expressions in the inflammatory process. IL-6 upregulates Hsp90 via both the JAK-STAT3 and the NF-IL6 pathways. INF- γ increases Hsp90 expressions through the JAK-STAT1 pathway. Other cytokines/chemokines such as TNF and IL-1 can upregulate Hsp90 by activating the NF-kB complex. Dashed green arrows denote relevant pathways influenced by Hsp90. Hsp90 binds and stabilizes JAK and STAT proteins, as well as the nonreceptor tyrosine kinase HCK, which is known to regulate innate immune response. Reciprocatively, Hsp90 is required to induce NF-kB. HCK, hematopoietic cell kinase; IL, interleukin; INF, interferon; JAK, Janus kinase; MAPK, mitogen-activated protein kinase; NF-kB, nuclear factor kappa-light-chain-enhancer of activated B cells; Ras, rat sarcoma protein, or Ras GTPase protein; STAT, signal transducer and activator of transcription.
Paper: Hsp90 as a Myokine: Its Association with Systemic Inflammation after Exercise Interventions in Patients with Myositis and Healthy Subjects. Xiao Švec, et al. Int J Mol Sci. 2022 Oct;23(19):11451. PMC9569475, F5
Pathway figure: Hsp90 as a Myokine: Its Association with Systemic Inflammation after Exercise Interventions in Patients with Myositis and Healthy Subjects
